THE ROLE OF IGF-1 SIGNALING PATHWAY IN CISPLATIN-RESISTANT LUNG CANCER CELLS
THE ROLE OF IGF-1 SIGNALING PATHWAY IN CISPLATIN-RESISTANT LUNG CANCER CELLS. Yunguang Sun, et al. Int J Radiat Oncol Biol Phys. ;82(3):e563-e572. PMC3271860, F7

Binding of IGFBP-3 to IGF-1 prevents receptor binding and downstream pathway activation. With decreased expression of IGFBP-3 in CDDP-R cells, IGF-1 signaling through IGF-1R is maximized, leading to increased metabolism, proliferation, and survival through the Ras-raf-MAPK and PI3K-PDK/AKT-TOR-S6K pathways.

Text mining of the figure suggests these Homo sapiens genes: IGF1R, IGF1, IGFBP3
